Xylitol 5-phosphate (cpd01855) in ModelSEED biochemistry

formula C5H11O8P, charge -2, mass 231.0; SMILES O=P([O-])([O-])OC[C@@H](O)[C@H](O)[C@@H](O)CO; InChIKey VJDOAZKNBQCAGE-VPENINKCSA-L

Synonyms: 5-O-phosphonato-D-xylitol; D-Xylitol 5-phosphate; D-xylitol 5-phosphate

KEGG C02895; MetaCyc CPD-496; ChEBI 370252

Formed in:
- ATP + Xylitol <=> ADP + H+ + Xylitol 5-phosphate (rxn01540, EC 2.7.1.122)
- H+ [inside] + Xylitol [outside] + PTSH-PHOSPHORYLATED [inside] <=> Xylitol 5-phosphate [inside] + Protein-Histidines [inside] (rxn58400)
Consumed in:
- NAD + Xylitol 5-phosphate <=> NADH + H+ + D-Xylulose5-phosphate (rxn59089)